Organism: Streptococcus agalactiae serotype V (strain ATCC BAA-611 / 2603 V/R)

Sub-pathway: AMP from ADP
Step 1 of 1: Adenylate kinase, gene adk (SAG0079), UniProt P65204, EC 2.7.4.3
  AMP + ATP = 2 ADP [RHEA:12973]
  Location: Cytoplasm
  Evidence for the pathway: by sequence model

Sub-pathway: AMP from adenine
Step 1 of 1: Adenine phosphoribosyltransferase, gene apt (SAG1205), UniProt Q8DZA4, EC 2.4.2.7
  AMP + diphosphate = 5-phospho-alpha-D-ribose 1-diphosphate + adenine [RHEA:16609]
  Location: Cytoplasm
  Function: Catalyzes a salvage reaction resulting in the formation of AMP, that is energically less costly than de novo synthesis.
  Evidence for the pathway: by sequence model

Pathway: AMP biosynthesis via salvage pathway (purine metabolism) in Streptococcus agalactiae serotype V (strain ATCC BAA-611 / 2603 V/R).
